Target: IGLL5
Organism: Homo sapiens
Identifier: B9A064
Protein name: Immunoglobulin lambda-like polypeptide 5

Regulation collected from pathway and interaction resources:
RUNX1 (Runt-related transcription factor 1) induces transcription of IGLL5 [Pavlidis2021; PMID 20385820]

Intercellular roles and location: extracellular, secreted, transmembrane